# short-chain-enoyl-CoA hydratase
EC 4.2.1.150
Class: Lyases > Carbon-oxygen lyases > Hydro-lyases
Systematic name: short-chain-(3S)-3-hydroxyacyl-CoA hydro-lyase
Also called: 3-hydroxybutyryl-CoA dehydratase; crotonase; crt (gene name)

## Reaction
  a short-chain (3S)-3-hydroxyacyl-CoA = a short-chain trans-2-enoyl-CoA + H2O

## Reactions in KEGG
  (S)-3-Hydroxybutanoyl-CoA <=> Crotonoyl-CoA + H2O (R03026)

## Substrates
  short-chain (3S)-3-hydroxyacyl-CoA

## Products
  short-chain trans-2-enoyl-CoA; H2O

## Pathways
  Butanoate metabolism (map00650)

## Comment
  The enzyme from the bacterium Clostridium acetobutylicum is part of the central fermentation pathway and plays a key role in the production of both acids and solvents. It is specific for short, C4-C6, chain length substrates and exhibits an extremely high turnover number for crotonyl-CoA. cf. EC 4.2.1.17, enoyl-CoA hydratase and EC 4.2.1.74, long-chain-enoyl-CoA hydratase.

## Orthologs
  short-chain-enoyl-CoA hydratase (crt, K01715)

## History
  EC 4.2.1.150 created 2014

## References
  Waterson RM et al. Purification and characterization of crotonase from Clostridium acetobutylicum. J Biol Chem 247:5266-71 (1972) PMID:5057466
  Waterson RM and Conway RS. Enoyl-CoA hydratases from Clostridium acetobutylicum and Escherichia coli. Methods Enzymol 71 Pt C:421-30 (1981) PMID:7024731
  Boynton ZL et al. Cloning, sequencing, and expression of clustered genes encoding beta-hydroxybutyryl-coenzyme A (CoA) dehydrogenase, crotonase, and butyryl-CoA dehydrogenase from Clostridium acetobutylicum ATCC 824. J Bacteriol 178:3015-24 (1996) PMID:8655474
